arabinooligosaccharide transport system substrate-binding protein
KEGG ortholog K17234
Symbol: araN

[Pathways]
- ABC transporters (map02010)

[Functional classification]
- KEGG Orthology (KO) > Brite Hierarchies > Protein families: signaling and cellular processes > Transporters
- Transporters > ABC transporters, prokaryotic type > Saccharide, polyol, and lipid transporters > Arabinooligosaccharide transporter

[Genes in model organisms]
- Bacillus subtilis subsp. subtilis 168: araN

[Cross-references]
- COG: COG1653
- TC: 3.A.1.1.34

[References]
- Ferreira MJ and Sa-Nogueira Id. A multitask ATPase serving different ABC-type sugar importers in Bacillus subtilis. J Bacteriol 192:5312-8 (2010) doi:10.1128/JB.00832-10
- Sa-Nogueira I et al. The Bacillus subtilis L-arabinose (ara) operon: nucleotide sequence, genetic organization and expression. Microbiology 143 ( Pt 3):957-69 (1997) PMID:9084180
- Sa-Nogueira I and Ramos SS. Cloning, functional analysis, and transcriptional regulation of the Bacillus subtilis araE gene involved in L-arabinose utilization. J Bacteriol 179:7705-11 (1997) PMID:9401028
